Candidate Homo sapiens genes, from OCR of the figure and alias matching: PDK1, PTEN, RHEB

Caption: Schematic diagram of the PI3K/Akt/mTOR signalling pathway
Paper: Research on the role and mechanism of the PI3K/Akt/mTOR signalling pathway in osteoporosis. Chuanlong Liu, et al. Front Endocrinol (Lausanne). 2025;16(NA). PMC12104071, F2
Pathway figure: Research on the role and mechanism of the PI3K/Akt/mTOR signalling pathway in osteoporosis
